SLC16A8 (solute carrier family 16, member 8 (monocarboxylic acid transporter 3))
Signalling relations curated in SPIKE. Organism: Homo sapiens.

Interacts with: DNAJB9 (IP) [PMID 16169070]; RAB1A (IP) [PMID 16169070]